Tricarboxylic acid cycle in Listeria innocua serovar 6a (strain ATCC BAA-680 / CLIP 11262)

Class: Carbohydrate metabolism

Sub-pathway: (S)-malate from fumarate
Step 1 of 1: Fumarate hydratase class II, gene fumC (lin2328), UniProt Q929E8, EC 4.2.1.2
  (S)-malate = fumarate + H2O [RHEA:12460]
  Location: Cytoplasm
  Function: Involved in the TCA cycle. Catalyzes the stereospecific interconversion of fumarate to L-malate.
  Evidence for the pathway: by sequence model
